AMN (HGNC:14604)
GO-CAM causal activity model. Organism: Homo sapiens.
Gene products: AMN

Activities:
1. activity of AMN [direct assay: PMID 14576052]
   is causally upstream of or within cobalamin metabolic process [direct assay: PMID 14576052]

2. cargo receptor activity, enabled by AMN [direct assay: PMID 14576052]
Other statements:
- AMN (located in microvillus membrane) [direct assay: PMID 14576052]